Equation: N(omega)-(1-hydroxy-2-oxoethyl)-L-arginyl-[protein] + H2O = L-arginyl-[protein] + glycolate + H(+)
Left side:
- N(omega)-(1-hydroxy-2-oxoethyl)-L-arginyl-[protein]: GENERIC:14844; reactive part N(omega)-(1-hydroxy-2-oxoethyl)-L-arginine residue (CHEBI:141553)
- H2O [water]: CHEBI:15377; formula H2O, charge 0; SMILES O
Right side:
- L-arginyl-[protein]: GENERIC:10532; reactive part L-arginine residue (CHEBI:29965)
- glycolate: CHEBI:29805; formula C2H3O3, charge -1; SMILES O=C([O-])CO
- H(+) [hydron]: CHEBI:15378; formula H, charge 1; SMILES [H+]
Reaction SMILES (left to right): *N[C@@H](CCCNC(=[NH2+])NC(O)C([H])=O)C(*)=O.[H]O[H]>>*N[C@@H](CCCNC(N)=[NH2+])C(*)=O.O=C([O-])CO.[H+]
Status: approved, chemically balanced.

Enzymes curated in Swiss-Prot (56 proteins, 54 organisms):
- Escherichia coli (strain K12): hchA (P31658; experimental; PMID:26102038, PMID:26774339); yhbO (P45470; experimental; PMID:26774339); yajL (Q46948; experimental; PMID:26774339)
- Homo sapiens (Human): PARK7 (Q99497; experimental; PMID:25416785)
- Bos taurus (Bovine): PARK7 (Q5E946; by similarity)
- Chlorocebus aethiops (Green monkey) (Cercopithecus aethiops): PARK7 (Q95LI9; by similarity)
- Danio rerio (Zebrafish) (Brachydanio rerio): park7 (Q5XJ36; by similarity)
- Escherichia coli (strain 55989 / EAEC): hchA (B7L8Y4; by sequence model)
- Escherichia coli (strain ATCC 8739 / DSM 1576 / NBRC 3972 / NCIMB 8545 / WDCM 00012 / Crooks): hchA (B1IZU5; by sequence model)
- Escherichia coli (strain K12 / DH10B): hchA (B1X6B7; by sequence model)
- Escherichia coli (strain K12 / MC4100 / BW2952): hchA (C4ZQN7; by sequence model)
- Escherichia coli (strain SE11): hchA (B6I112; by sequence model)
- Escherichia coli (strain SMS-3-5 / SECEC): hchA (B1LQP2; by sequence model)
- Escherichia coli (strain UTI89 / UPEC): hchA (Q1RAH5; by sequence model)
- Escherichia coli O139:H28 (strain E24377A / ETEC): hchA (A7ZN88; by sequence model)
- Escherichia coli O157:H7: hchA (Q8XB78; by sequence model)
- Escherichia coli O157:H7 (strain EC4115 / EHEC): hchA (B5YSJ3; by sequence model)
- Escherichia coli O17:K52:H18 (strain UMN026 / ExPEC): hchA (B7NBV8; by sequence model)
- Escherichia coli O1:K1 / APEC: hchA (A1ACB2; by sequence model)
- Escherichia coli O45:K1 (strain S88 / ExPEC): hchA (B7MCM0; by sequence model)
- Escherichia coli O6:H1 (strain CFT073 / ATCC 700928 / UPEC): hchA (P59331; by sequence model)
- Escherichia coli O6:K15:H31 (strain 536 / UPEC): hchA (Q0TGM8; by sequence model)
- Escherichia coli O7:K1 (strain IAI39 / ExPEC): hchA (B7NRB5; by sequence model)
- Escherichia coli O8 (strain IAI1): hchA (B7M3A5; by sequence model)
- Escherichia coli O81 (strain ED1a): hchA (B7MWF3; by sequence model)
- Escherichia coli O9:H4 (strain HS): hchA (A8A1G6; by sequence model)
- Gallus gallus (Chicken): PARK7 (Q8UW59; by similarity)
- Mesocricetus auratus (Golden hamster): PARK7 (Q7TQ35; by similarity)
- Mus musculus (Mouse): Park7 (Q99LX0; by similarity)
- Pseudomonas aeruginosa (strain ATCC 15692 / DSM 22644 / CIP 104116 / JCM 14847 / LMG 12228 / 1C / PRS 101 / PAO1): hchA (Q9I4K0; by sequence model)
- Pseudomonas aeruginosa (strain LESB58): hchA (B7UX51; by sequence model)
- Pseudomonas aeruginosa (strain UCBPP-PA14): hchA (Q02IV5; by sequence model)
- Pyrococcus abyssi (strain GE5 / Orsay): PYRAB04690 (Q9V1F8; by similarity)
- Pyrococcus furiosus (strain ATCC 43587 / DSM 3638 / JCM 8422 / Vc1): pfpI (Q51732; curator inference; PMID:27530919)
- Pyrococcus horikoshii (strain ATCC 700860 / DSM 12428 / JCM 9974 / NBRC 100139 / OT-3): PH1704 (O59413; by similarity)
- Rattus norvegicus (Rat): Park7 (O88767; by similarity)
- Salmonella typhimurium (strain LT2 / SGSC1412 / ATCC 700720): yajL (P55880; by similarity)
- Shigella boydii serotype 18 (strain CDC 3083-94 / BS512): hchA (B2TWL8; by sequence model)
- Shigella flexneri: hchA (P59332; by sequence model)
- Shigella flexneri serotype 5b (strain 8401): hchA (Q0T3G3; by sequence model)
- Shigella sonnei (strain Ss046): hchA (Q3Z0M5; by sequence model)
- Staphylococcus aureus (strain COL): hchA (Q5HIC4; by sequence model)
- Staphylococcus aureus (strain JH1): hchA (A6TZ28; by sequence model)
- Staphylococcus aureus (strain JH9): hchA (A5IQA5; by sequence model)
- Staphylococcus aureus (strain MRSA252): hchA (Q6GJB7; by sequence model)
- Staphylococcus aureus (strain MSSA476): hchA (Q6GBT6; by sequence model)
- Staphylococcus aureus (strain MW2): hchA (Q8NXY2; by sequence model)
- Staphylococcus aureus (strain Mu3 / ATCC 700698): hchA (A7WYY0; by sequence model)
- Staphylococcus aureus (strain Mu50 / ATCC 700699): hchA (P64312; by sequence model)
- Staphylococcus aureus (strain N315): hchA (P64313; by sequence model)
- Staphylococcus aureus (strain NCTC 8325 / PS 47): hchA (Q2G0M7; by sequence model)
- Staphylococcus aureus (strain Newman): hchA (A6QEK3; by sequence model)
- Staphylococcus aureus (strain USA300 / TCH1516): hchA (A8YZP8; by sequence model)
- Staphylococcus aureus (strain USA300): hchA (Q2FJ89; by sequence model)
- Staphylococcus aureus (strain bovine RF122 / ET3-1): hchA (Q2YSB0; by sequence model)
- Thermococcus kodakarensis (strain ATCC BAA-918 / JCM 12380 / KOD1) (Pyrococcus kodakaraensis (strain KOD1)): TK1284 (Q5JGM7; by similarity)

Literature: PMID:25416785, PMID:26102038, PMID:21696459, PMID:26774339, PMID:7848303

Enzyme classification: EC 3.5.1.124, protein deglycase
Gene Ontology function: GO:0036524 protein deglycase activity
Rhea entry RHEA:57188.
